Chlorpyrifos
Haemaphysalis longicornis, Comparative Toxicogenomics Database, MeSH D004390

Effects on cell and tissue processes:
- Chlorpyrifos results in decreased glutathione transferase activity (PMID 30092823)
